Regulation of vasopressin gene expression in the SCN
Depolarization and Neurotransmitter Regulation of Vasopressin Gene Expression in the Rat Suprachiasmatic Nucleus In Vitro. Milan Rusnak, et al. J Neurosci. 2007 Jan 3;27(1):141-151. PMC6672276, F11

Model of regulation of vasopressin gene expression in the SCN. A schematic representation of potential neurotransmitter ligands and receptors in the VP cell membrane, signal transduction mechanisms, and kinase pathways that are linked to VP gene expression in the SCN is shown. The molecular components and mechanisms that are critical and are supported by pharmacological data presented in this paper are underlined. Two distinct signal transduction cascades are involved: (1) membrane depolarization leading to Ca influx through L-type Ca channels activates both CaMK and MAP kinase pathways, and (2) VIP activation of the VPAC2 receptors on VP neurons is coupled to adenylate cyclase (AC) generation of cAMP, which results in the activation of the MAP kinase pathway. Underlined words and filled arrows depict processes supported by data in this paper or in the literature [e.g., for Bmal/Clock ()], and arrows with dotted lines represent speculative processes. The downstream regulatory component is hypothesized to be phosphorylated CREB and/or unknown activators (?) of not yet identified elements. The temporal pattern of VP expression in the SCN is considered as requiring both a circadian oscillatory component (Bmal/Clock) to open the gate (Ebox) and a neural activity component (VIP and/or spikes) to drive the VP expression (possibly via the CRE) of the VP gene. VGCC, Voltage-gated calcium channel; GPCR, G-protein-coupled receptor; ERK, extracellular signal-regulated kinase; RSK, ribosomal S6 kinase; MSK, mitogen- and stress-activated kinase 1; CaRE, calcium response element; GRP, gastin releasing peptide.

Candidate Homo sapiens genes, from OCR of the figure and alias matching: GRP, VIP, CLOCK
